MNXR169224: reaction in the MetaNetX namespace

Reaction: a ganglioside GD1a (d18:1(4E)) + N-acetylneuraminate = a ganglioside GT1a (d18:1(4E)) + H2O
Not balanced or not checked.

The same reaction in each source database:
- Rhea 48476: a ganglioside GT1a (d18:1(4E)) + H2O = a ganglioside GD1a (d18:1(4E)) + N-acetylneuraminate
